One subsystem of OptFlux repository model AraGEM, a genome-scale metabolic model of Arabidopsis thaliana: 2 reactions and 6 genes.

- Tryptamine + Secologanin -> 3-alpha(S)-Strictosidine + H2O_c in the cytosol. strictosidine synthase family protein (EC 4.3.3.2), encoded by AT1G74010 or SS2 [AT1G74020].
- Polyneuridine aldehyde + H2O_c -> 16-Epivellosimine + CO2_c + Methanol in the cytosol. hydrolase, alpha/beta fold family protein (EC 3.1.1.78), encoded by ACL [AT2G23600] or MES3 [AT2G23610] or MES9 [AT4G37150] or MES5 [AT5G10300].

Genes: AT1G74010, SS2, ACL, MES3, MES9, MES5

Subsystem: Indole and ipecac alkaloid biosynthesis